RHEA:81807: 18-methylnonadecan-1-ol + (9Z)-octadecenoyl-CoA = 1-O-18-methylnonadecyl (9Z)-octadecenoate + CoA

Participants:
- 18-methylnonadecan-1-ol: CHEBI:84914; formula C20H42O, charge 0; SMILES CC(C)CCCCCCCCCCCCCCCCCO
- (9Z)-octadecenoyl-CoA [oleoyl-CoA(4−)]: CHEBI:57387; formula C39H64N7O17P3S, charge -4; SMILES CCCCCCCC/C=C\CCCCCCCC(=O)SCCNC(=O)CCNC(=O)[C@H](O)C(C)(C)COP(=O)([O-])OP(=O)([O-])OC[C@H]1O[C@@H](n2cnc3c(N)ncnc32)[C@H](O)[C@@H]1OP(=O)([O-])[O-]
- 1-O-18-methylnonadecyl (9Z)-octadecenoate [1-O-18-methylnonadecanyl oleate]: CHEBI:232011; formula C38H74O2, charge 0; SMILES CCCCCCCC/C=C\CCCCCCCC(=O)OCCCCCCCCCCCCCCCCCC(C)C
- CoA [coenzyme A(4−)]: CHEBI:57287; formula C21H32N7O16P3S, charge -4; SMILES CC(C)(COP(=O)([O-])OP(=O)([O-])OC[C@H]1O[C@@H](n2cnc3c(N)ncnc32)[C@H](O)[C@@H]1OP(=O)([O-])[O-])[C@@H](O)C(=O)NCCC(=O)NCCS
Reaction SMILES (left to right): CC(C)CCCCCCCCCCCCCCCCCO.CCCCCCCC/C=C\CCCCCCCC(=O)SCCNC(=O)CCNC(=O)[C@H](O)C(C)(C)COP(=O)([O-])OP(=O)([O-])OC[C@H]1O[C@@H](N2C=NC3=C2N=CN=C3N)[C@H](O)[C@@H]1OP(=O)([O-])[O-]>>CCCCCCCC/C=C\CCCCCCCC(=O)OCCCCCCCCCCCCCCCCCC(C)C.CC(C)(COP(=O)([O-])OP(=O)([O-])OC[C@H]1O[C@@H](N2C=NC3=C2N=CN=C3N)[C@H](O)[C@@H]1OP(=O)([O-])[O-])[C@@H](O)C(=O)NCCC(=O)NCCS
Status: approved, chemically balanced.
Gene Ontology function: GO:0047196 long-chain-alcohol O-fatty-acyltransferase activity
Specific form of: a long chain fatty alcohol + a fatty acyl-CoA = a long-chain alcohol wax ester + CoA (RHEA:38443)

Literature: PMID:35238077
